Aspartate kinase (Lysine-sensitive aspartokinase 3, lysC, UniProt P08660)

Organism: Escherichia coli K-12
EC: 2.7.2.4

Function
Involved in amino acid binding. ATP + L-aspartate = ADP + 4-phospho-L- aspartate.